SLC5A1 (Homo sapiens): relations recorded in Comparative Toxicogenomics Database
Pathway Commons computed the links between genes from records about chemicals. Many just mean that two genes share a chemical or a treatment in the cited papers.

SLC5A1 catalyses a step that precedes the step catalysed by GSR [PMID 1901343, 23927891]; LDHB [PMID 23437403, 23927891]; NNT [PMID 23504317, 23927891]; NR1I3 [PMID 23927891, 32428594]; PC [PMID 23504317, 23927891]; SOD1 [PMID 23927891, 29419416].
SLC5A1 changes the state of ADIPOQ [PMID 23927891, 24802182]; AGER [PMID 19833897, 23927891]; ALB [PMID 16313995, 23927891]; APOB [PMID 19489629, 23927891]; APOE [PMID 23927891, 24802182]; AZGP1 [PMID 23927891, 24802182]; BID [PMID 12388107, 19587355, 23927891]; C1R [PMID 23927891, 24802182]; C1S [PMID 23927891, 24802182]; CALU [PMID 23927891, 24802182]; CASP1 [PMID 23927891, 27783111, 35607288, 35961541]; CASP3 [PMID 17309078, 18004065, 22524206, 23453443, 23927891, 24349266 and 8 more]; CASP9 [PMID 23927891, 30431688]; CCL2 [PMID 16600694, 17665966, 19158351, 22036992, 23329836, 23927891 and 1 more]; CEACAM1 [PMID 19924377, 23927891]; CEBPA [PMID 23927891, 24376792]; CEBPB [PMID 23927891, 24376792]; CEBPD [PMID 23927891, 24376792]; CFL1 [PMID 23927891, 24802182]; CHD2 [PMID 23927891, 29042441]; COL1A1 [PMID 23927891, 24802182]; COL1A2 [PMID 23927891, 24802182]; COL3A1 [PMID 23927891, 24802182]; COL4A2 [PMID 23927891, 24802182]; COL5A1 [PMID 23927891, 24802182].
SLC5A1 changes the state of COL6A1 [PMID 23927891, 24802182]; COL6A2 [PMID 23927891, 24802182]; CTSL [PMID 23927891, 24802182]; CXCL5 [PMID 23927891, 32613381]; CXCL8 [PMID 17665966, 21682256, 23927891, 35264022]; DAXX [PMID 14505347, 23927891]; EDN1 [PMID 23927891, 24376792]; ENO1 [PMID 23927891, 24802182]; ENO2 [PMID 23927891, 24802182]; EP300 [PMID 23927891, 25192544]; ERBB2 [PMID 18655187, 23927891]; FN1 [PMID 16320596, 21829520, 23927891, 24802182]; GCG [PMID 838844, 23927891]; GH1 [PMID 838844, 23927891]; GHRL [PMID 23927891, 28834253]; GPT [PMID 23927891, 37586544]; GSDMD [PMID 23927891, 35607288]; GSN [PMID 23927891, 24802182]; HBB [PMID 23927891, 25679220, 28911973]; HIBCH [PMID 23927891, 24802182]; HIF1A [PMID 23927891, 25192544]; HMGB1 [PMID 19833897, 23927891]; HNF4A [PMID 17992261, 23927891]; HP [PMID 23927891, 24802182]; HSP90AA1 [PMID 18655187, 23927891].
SLC5A1 changes the state of HSP90B1 [PMID 23927891, 24802182]; HSPB1 [PMID 23927891, 24802182]; ICAM1 [PMID 15304054, 23927891]; IL18 [PMID 23927891, 34212273, 35607288]; IL1B [PMID 19861503, 23927891, 26341651, 30031708, 30802477, 31838053 and 4 more]; IL6 [PMID 14766238, 15304054, 15528032, 17665966, 21682256, 22036992 and 9 more]; INS [PMID 838844, 9032110, 10430617, 10967106, 15153144, 15531508 and 23 more]; IRS1 [PMID 10430617, 23927891]; JUN [PMID 19833897, 23927891, 28478229]; KCNMA1 [PMID 21413024, 23927891]; KCNMB1 [PMID 21413024, 23927891]; MAFA [PMID 23927891]; MAP3K5 [PMID 14505347, 23927891]; MMP1 [PMID 23927891]; MMP2 [PMID 23927891, 26179980]; MMP9 [PMID 23927891, 28478229]; MTOR [PMID 23927891]; NAMPT [PMID 23536823, 23927891]; NCOR1 [PMID 23927891, 33930463]; NR2F1 [PMID 17992261, 23927891]; PAIP2 [PMID 12820898, 23927891]; PARP1 [PMID 17309078, 23927891, 28478229]; PEBP1 [PMID 23927891, 24802182]; PIK3R1 [PMID 10430617, 23927891]; PKM [PMID 23086999, 23927891].
SLC5A1 changes the state of PPARGC1A [PMID 23927891, 35445903]; PSMB5 [PMID 23927891, 24802182]; PTGDS [PMID 23927891, 24802182]; PTK2 [PMID 17065336, 17309078, 18973755, 19767878, 19892008, 20224876 and 9 more]; RELA [PMID 19833897, 23927891, 28478229, 33930463]; S100A12 [PMID 19833897, 23927891]; S100A8 [PMID 19833897, 23927891]; S100A9 [PMID 23927891, 24802182]; SELE [PMID 15304054, 23927891]; SERPINE1 [PMID 16320596, 23927891]; SERPINF1 [PMID 23927891, 24802182]; SHBG [PMID 17992261, 23927891]; SIRT1 [PMID 23927891, 24451382]; SLC2A5 [PMID 12820898, 23927891]; SOD1 [PMID 12626432, 23927891]; SOD2 [PMID 17309078, 23927891, 24802182]; SRI [PMID 23927891, 33930463]; TAGLN [PMID 23927891, 24802182]; TAS1R1 [PMID 23927891, 33992720]; TAS1R2 [PMID 23927891, 33992720]; TAS1R3 [PMID 23927891, 33992720]; TCF19 [PMID 23927891, 29042441]; TGFB1 [PMID 17199790, 23927891]; TIMP1 [PMID 23927891, 24802182]; TNF [PMID 11726202, 23927891, 26341651, 30031708, 30802477, 31838053 and 4 more].
SLC5A1 changes the state of TNFRSF11B [PMID 19924377, 23927891]; TXN [PMID 23927891, 24802182]; UCHL3 [PMID 23927891, 24802182]; VCAM1 [PMID 15304054, 23927891]; VEGFA [PMID 12147617, 23927891]; VIM [PMID 23927891, 24802182]; XBP1 [PMID 23927891, 31022492]; XRCC5 [PMID 22926048, 23927891]; XRCC6 [PMID 22926048, 23927891]; YY1 [PMID 23927891, 35445903].
SLC5A1 has its state changed by ABCG2 [PMID 20073493, 37660740]; CA1 [PMID 20073493, 23720494]; EGF [PMID 1502195, 20073493]; ESR1 [PMID 20073493, 31689473]; GCLC [PMID 20073493]; HSPA1B [PMID 16513158, 20073493]; IFNA1 [PMID 16005709, 20073493]; IFNA13 [PMID 16005709, 20073493]; IFNG [PMID 19306086, 20073493]; IL1A [PMID 1502195, 9278552, 20073493]; IL1B [PMID 1502195, 20073493]; IL6 [PMID 16513158, 20073493, 20471814, 21333594]; LEP [PMID 10965932, 20073493]; MCOLN1 [PMID 20073493, 20864526]; MIR182 [PMID 20073493, 22045813]; MIR183 [PMID 20073493, 22045813]; MIR96 [PMID 20073493, 22045813]; MT1A [PMID 20073493, 22995156]; MT2A [PMID 20073493, 20303360, 21328412]; NBDY [PMID 20073493, 23720494]; NGB [PMID 19154338, 20073493]; PPCDC [PMID 20073493, 23720494]; PSEN1 [PMID 20073493, 21239495]; SLC11A2 [PMID 12388109, 19306086, 20073493, 22562489, 28904291]; SLC30A1 [PMID 18615482, 20073493].
SLC5A1 has its state changed by SLC30A2 [PMID 17065149, 17126599, 17349999, 19494234, 19496757, 20073493]; SLC30A3 [PMID 17349999, 20073493]; SLC30A5 [PMID 17234632, 20073493]; SLC30A8 [PMID 16984975, 20073493]; SLC39A1 [PMID 11301334, 12888280, 14525987, 15322118, 17126599, 20073493 and 1 more]; SLC39A14 [PMID 20073493, 28904291]; SLC39A4 [PMID 12801924, 14709598, 15322118, 17126599, 17202136, 20073493]; SLC39A6 [PMID 12839489, 17126599, 18272141, 20073493]; SLC39A8 [PMID 18390834, 20073493, 22345571, 26102734, 34822840]; SLC47A1 [PMID 20073493, 27871888]; SLC47A2 [PMID 20073493, 27871888]; TNF [PMID 7532385, 16513158, 19306086, 20073493, 22345571]; TRPM7 [PMID 20073493, 30770447, 32080757]; TRPV5 [PMID 20073493, 23968883]; TRPV6 [PMID 20073493, 21146870, 23968883].
SLC5A1 is affected by (-)-citrinin [PMID 29673704]; (S)-naringenin [PMID 17495124]; 2,3,7,8-tetrachlorodibenzodioxine [PMID 15885268, 23152189]; Arsenic [PMID 32525701]; BKM120 [PMID 36139627]; Galactose [PMID 16300400]; Glucose [PMID 16300400]; Lactic Acid [PMID 30851411]; N(alpha)-methyl-L-tryptophan [PMID 31054353]; O-methyleugenol [PMID 32234424]; Zinc deficiency; aflatoxin B1 [PMID 32234424]; amphotericin B [PMID 28534445]; apigenin [PMID 17495124]; benzo[a]pyrene [PMID 27901495, 32234424]; cadmium atom [PMID 20073493]; caffeic acid [PMID 33493636]; cannabidiol [PMID 31518892]; crocidolite asbestos [PMID 25351596]; doxorubicin [PMID 29803840, 30031762]; ethanol [PMID 31059573]; hydroquinone [PMID 31256213]; isoquercitrin [PMID 17495124]; luteolin [PMID 17495124]; ochratoxin A [PMID 29673704].
SLC5A1 is affected by phlorizin [PMID 16300400, 17288452, 17983207]; quercetin [PMID 17495124]; quercetin 3-O-beta-D-galactopyranoside [PMID 33493636]; quercetin 4'-O-beta-D-glucopyranoside [PMID 17495124]; silicon dioxide [PMID 25351596, 29341224]; sodium arsenite [PMID 28589171, 34032870, 37682722]; sotorasib [PMID 36139627]; sunitinib [PMID 31533062]; trametinib [PMID 36139627]; triclosan [PMID 30510588, 32143076].
SLC5A1 is in a complex with SP1.